PTPN23 (protein tyrosine phosphatase non-receptor type 23)
Homo sapiens, DEPOD

Protein substrates and sites (4):
- CDH1 (cadherin 1): (in vitro); PMID 21724833
- CTNNB1 (catenin beta 1): (in vitro); PMID 21724833
- PTK2 (protein tyrosine kinase 2): (in vivo); PMID 17959146
- SRC (SRC proto-oncogene, non-receptor tyrosine kinase): (in vitro and in vivo); PMID 21724833
